Trastuzumab Action Pathway (SMP0000476, PW000255)

Organism: Homo sapiens
Category: Metabolite Pathway / Drug Action

Regulation:
Inhibition (-): Epidermal growth factor receptor (EGFR) [Cell Membrane]; Trastuzumab [Extracellular Space]; Trastuzumab Inhibition of Epidermal growth factor receptor

Linked pathways:
Trastuzumab Inhibition of Epidermal growth factor receptor

Proteins:
Trastuzumab; Epidermal growth factor receptor (EGFR, P00533)

Summary:
Trastuzumab is an anti-EGFR drug used in the treatment of HER2-positive breast cancer. EGFR is linked multiple signalling pathways involved in tumour growth and angiogenesis such as the Ras/Raf pathway and the PI3K/Akt pathways. These pathways ultimately lead to the activation of transcription factors such as Jun, Fos, and Myc, as well as cyclin D1, which stimulates cell growth and mitosis. Uncontrolled cell growth and mitosis leads to cancer. Trastuzumab acts as an anticancer drug by binding to the extracellular domain of the EGFR and preventing its activation by epidermal growth factor. This in turn inhibits downstream signalling and prevents tumour growth.

References:
PMID 20127143, PMID 20130423, PMID 9103388, PMID 11161793, PMID 3138233